Distinct roles of FABP5 and FABP7 in regulating Ferroptosis
Targeting the FABP Axis: Interplay Between Lipid Metabolism, Neuroinflammation, and Neurodegeneration. Chuantao Wu, et al. Cells. 2025 Oct;14(19). PMC12524132, F4

The distinct roles of FABP5 and FABP7 in regulating Ferroptosis. This schematic illustrates the opposing functions of FABP5 and FABP7 in the context of ferroptosis. (1) Pro-ferroptotic pathway (FABP5): FABP5 transports polyunsaturated fatty acids (PUFAs) to the cell membrane, where enzymes like ACSL4 and LPCAT3 incorporate them into phospholipids (PUFA-PLs). In the presence of iron (Fe2+), these PUFA-containing phospholipids are highly susceptible to lipid peroxidation, leading to the accumulation of lipid ROS and execution of ferroptosis. This process is normally counteracted by the antioxidant enzyme GPX4. (2) Anti-ferroptotic pathway (FABP7): FABP7 acts as a protective factor by sequestering PUFAs away from the membrane and trafficking them to LDs for safe storage. This prevents their peroxidation and shields the cell from ferroptotic death. The balance between these two pathways can determine the cell’s fate under oxidative stress

Automatic matches of the figure's words to Homo sapiens gene names (unchecked): GPX4, ACSL4, LPCAT3
